Organism: Mus musculus
Assembly: Homopentamer

Components:
Thbs4 (Thrombospondin-4, UniProt Q9Z1T2), 5 copies

Evidence: biological system reconstruction evidence based on inference from background scientific knowledge used in manual assertion (ECO:0005547)
References: PMID 15094115

Complex: Thrombospondin 4 complex
Complex Portal accession: CPX-3025
Also called: TSP-4 pentamer; TSP4 pentamer

Secreted glycoprotein that functions during the tissue remodeling that is associated with development, wound healing, synaptogenesis, angiogenesis, and cancer. Through its interactions with proteins and proteoglycans, such as glycosaminoglycans, low density lipoprotein receptor-related protein-1, various integrins, calreticulin, and fibrinogen, TSP-4 functions at the interface of the cell membrane and the extracellular matrix to regulate matrix structure and cellular behaviour.

Gene Ontology: thrombospondin complex (GO:1990341); fibronectin binding (GO:0001968); integrin binding (GO:0005178); structural molecule activity (GO:0005198); calcium ion binding (GO:0005509); fibrinogen binding (GO:0070051); extracellular matrix structural constituent (GO:0005201); low-density lipoprotein particle binding (GO:0030169); laminin binding (GO:0043236); proteoglycan binding (GO:0043394); collagen binding (GO:0005518)